Complex: APBB1-TSHZ3-HDAC1 complex
Species: Homo sapiens
Database: CORUM
Description: CASP4 appears to be one target for the repressor complex centering on FE65.
Synonyms: FE65-TSHZ3-HDAC1 complex
Functions: nucleus; negative regulation of DNA-templated transcription
Disease: Disease: TSHZ3 is involved in Alzheimer disease.
Cell line: human H4 neuroglioma cells
Purification: anti tag coimmunoprecipitation
Reference: PMID 19343227

Subunits (3):
- HDAC1 (histone deacetylase 1): Histone deacetylase 1
- TSHZ3 (teashirt zinc finger homeobox 3): Teashirt homolog 3
- APBB1 (amyloid beta precursor protein binding family B member 1): Amyloid beta precursor protein binding family B member 1
